Organism: Pelagibacter ubique (strain HTCC1062)

Member: Thiazole synthase, gene thiG (SAR11_0730), UniProt Q4FMP0, EC 2.8.1.10
  [ThiS sulfur-carrier protein]-C-terminal-Gly-aminoethanethioate + 2-iminoacetate + 1-deoxy-D-xylulose 5-phosphate = [ThiS sulfur-carrier protein]-C-terminal Gly-Gly + 2-[(2R,5Z)-2-carboxy-4-methylthiazol-5(2H)-ylidene]ethyl phosphate + 2 H2O + H(+) [RHEA:26297]
  Location: Cytoplasm
  Evidence for the pathway: by sequence model

Sub-pathway: thiamine phosphate from 4-amino-2-methyl-5-diphosphomethylpyrimidine and 4-methyl-5-(2-phosphoethyl)-thiazole
Step 1 of 1: Thiamine-phosphate synthase, gene thiE (SAR11_0583), UniProt Q4FN35, EC 2.5.1.3
  2-[(2R,5Z)-2-carboxy-4-methylthiazol-5(2H)-ylidene]ethyl phosphate + 4-amino-2-methyl-5-(diphosphooxymethyl)pyrimidine + 2 H(+) = thiamine phosphate + CO2 + diphosphate [RHEA:47844]
  2-(2-carboxy-4-methylthiazol-5-yl)ethyl phosphate + 4-amino-2-methyl-5-(diphosphooxymethyl)pyrimidine + 2 H(+) = thiamine phosphate + CO2 + diphosphate [RHEA:47848]
  4-methyl-5-(2-phosphooxyethyl)-thiazole + 4-amino-2-methyl-5-(diphosphooxymethyl)pyrimidine + H(+) = thiamine phosphate + diphosphate [RHEA:22328]
  Cofactors: Mg(2+)
  Evidence for the pathway: by sequence model

Pathway: thiamine diphosphate biosynthesis (cofactor biosynthesis) in Pelagibacter ubique (strain HTCC1062).
